MNXR195061: reaction in the MetaNetX namespace

Reaction: N6-Lauroyl Z-Lys-OMe + acyl carrier protein = Z-Lys-OMe + Dodecanoyl-[acyl-carrier protein]
Not balanced or not checked.
EC numbers: 2.3.1

The same reaction in each source database:
- SABIO-RK 15661: Dodecanoyl-[acyl-carrier protein] + Z-Lys-OMe = Holo-[acyl-carrier protein] + N6-Lauroyl Z-Lys-OMe
